# uPA-uPAR complex
Organism: Mus musculus
Complex Portal accession: CPX-510
Also called: ATF-urokinase receptor complex; PLAU-UPAR complex; ATF-uPAR complex; U-PA - U-PAR complex
Assembly: Heterodimer

Regulates the activity of the plasminogen activation system, an extracellular proteolytic cascade. uPAR (Plaur) localizes uPA (Plau) and its zymogen form, pro-uPA, to the cell surface. Activated uPA cleaves the zymogen plasminogen (P20918), generating the protease plasmin. Plasmin cleaves a range of extra-cellular matrix components, is essential for fibrinolysis, the degradation and clearance of fibrin blood clots, and activates matrix metalloproteases, affecting a number of physiological and disease processes including tumor growth and metastasis, angiogenesis and inflammation. May also mediates the proteolysis-independent signal transduction activation effects of uPA. uPAR is subject to negative-feedback regulation by uPA which cleaves it into an inactive form.

Properties: uPA binding to uPAR is mediated by a 25-residue beta-turn growth factor-like (EGF) domain that is ensconced in a large hydrophobic cavity lined with several residues that contribute more than an order of magnitude to the binding. As a result, the uPAR-uPA interaction is a tight, approximately 1 nM and long-lived complex that occurs over a large protein-protein interface.

Gene Ontology: external side of plasma membrane (GO:0009897); regulation of plasminogen activation (GO:0010755); serine-type endopeptidase activity (GO:0004252); serine-type endopeptidase complex (GO:1905370); regulation of fibrinolysis (GO:0051917); urokinase plasminogen activator signaling pathway (GO:0038195)

Components:
1. Plau (Urokinase-type plasminogen activator, UniProt P06869), 1 copy
2. Plaur (Urokinase plasminogen activator surface receptor, UniProt P35456), 1 copy

EC: 3.4.21.73
PDB structures: 3laq
Evidence: physical interaction evidence used in manual assertion (ECO:0000353)
References: PMID 25671694, PMID 20133942, PMID 1689240